Signed pathway graph from BioCarta. Organism: Homo sapiens.

JUN activates or gives rise to (+) IL4; IFNG; IL2
NF-kappa-B activates or gives rise to (+) IL4; IFNG; IL2
SB203580 activates or gives rise to (+) MAPK14
4-1BBL/4-1BB/TRAF2 is a complex of 4-1BB/TRAF2, TNFSF9
4-1BBL/4-1BB/TRAF2 activates or gives rise to (+) MAP3K5
MAP3K5 activates or gives rise to (+) MEK3/MEK6
MEK3/MEK6 activates or gives rise to (+) MAPK14
MAPK14 activates or gives rise to (+) ATF2
ATF2 activates or gives rise to (+) IL4; IFNG; IL2

Genes (9): ATF2, IFNG, IL2, IL4, JUN, MAP3K5, MAPK14, TNFSF9, TRAF2

Pathway: the 41bb-dependent immune response